tabun
Homo sapiens, Comparative Toxicogenomics Database, MeSH C009374

Tabun binds to protein:
- DDC, GAD1, GAD2, HDC (PMID 35151785)
- BCHE (PMID 19715348)

Tabun analog results in decreased activity of protein:
- ACHE (PMID 17382909)
- BCHE (PMID 19715346)

Tabun results in decreased activity of protein:
- ACHE (PMID 17370251)
- BCHE (PMID 18501885)

Tabun results in decreased secretion of protein:
- IL6 (PMID 23047024)

Interactions in context:
- 1,4-bis(4-hydroxyiminomethylpyridinium)butane dibromide inhibits the reaction [tabun results in decreased activity of ACHE protein] (PMID 26210933)
- 1-(4-carbamoylpyridinium)-4-(4-hydroxyiminomethylpyridinium)but-2-ene inhibits the reaction [tabun results in decreased activity of ACHE protein] (PMID 26210933)
- 1-(4-hydroxyiminomethylpyridinium)-3-(carbamoylpyridinium) propane dibromide inhibits the reaction [tabun results in decreased activity of ACHE protein] (PMID 19761810, 26210933)
- 1-(4-hydroxyiminomethylpyridinium)-3-pyridiniumpropane inhibits the reaction [tabun results in decreased activity of ACHE protein] (PMID 26210933)
- 1-(4-hydroxyiminomethylpyridinium)-4-(4-carbamoylpyridinium)butane inhibits the reaction [tabun results in decreased activity of ACHE protein] (PMID 23047024, 26210933)
- acetaldehyde oxime inhibits the reaction [tabun results in decreased activity of ACHE protein] (PMID 22960624)
- asoxime chloride binds to [tabun binds to ACHE protein] (PMID 33538594)
- [asoxime chloride co-treated with Obidoxime Chloride] affects the reaction [tabun results in decreased activity of ACHE protein] (PMID 27153754)
- asoxime chloride inhibits the reaction [tabun analog results in decreased activity of ACHE protein] (PMID 22982773)
- asoxime chloride inhibits the reaction [tabun results in decreased activity of ACHE protein] (PMID 20433814)
- Cholinesterase Reactivators inhibits the reaction [tabun binds to and results in decreased activity of ACHE protein] (PMID 22975155)
- Cholinesterase Reactivators inhibits the reaction [tabun results in decreased activity of ACHE protein] (PMID 22960624, 23111374)
- diacetylmonoxime inhibits the reaction [tabun results in decreased activity of ACHE protein] (PMID 22960624)
- HLo 7 inhibits the reaction [tabun results in decreased activity of ACHE protein] (PMID 19761810, 26210933)
- HS 3 inhibits the reaction [tabun results in decreased activity of ACHE protein] (PMID 26210933)
- isonitrosoacetone inhibits the reaction [tabun results in decreased activity of ACHE protein] (PMID 21930118, 22960624)
- K075 compound inhibits the reaction [tabun results in decreased activity of ACHE protein] (PMID 26210933)
- K117 compound inhibits the reaction [tabun results in decreased activity of ACHE protein] (PMID 26210933)
- K127 compound inhibits the reaction [tabun results in decreased activity of ACHE protein] (PMID 26210933)
- N,N'-monomethylenebis(pyridiniumaldoxime) inhibits the reaction [tabun results in decreased activity of ACHE protein] (PMID 20433814, 25451328, 26210933)
- Obidoxime Chloride affects the reaction [tabun results in decreased activity of ACHE protein] (PMID 17370251, 27153754)
- Obidoxime Chloride inhibits the reaction [tabun analog results in decreased activity of ACHE protein] (PMID 17382909, 20105433, 22982773)
- Obidoxime Chloride inhibits the reaction [tabun results in decreased activity of ACHE protein] (PMID 21803135, 22982773, 26070418)
- Oximes inhibits the reaction [tabun binds to and results in decreased activity of ACHE protein] (PMID 22975155)
- Oximes inhibits the reaction [tabun results in decreased activity of ACHE protein] (PMID 18501341, 18501885, 18547553)
- pralidoxime inhibits the reaction [tabun binds to and results in decreased activity of ACHE protein] (PMID 22975155)
- pralidoxime inhibits the reaction [tabun results in decreased activity of ACHE protein] (PMID 20433814, 22960624, 23111374)
- pralidoxime inhibits the reaction [tabun results in decreased activity of ACHE protein mutant form] (PMID 22960624)
- pyridine-2-aldoxime analog inhibits the reaction [tabun results in decreased activity of ACHE protein] (PMID 26210933)
- pyridine-4-aldoxime analog inhibits the reaction [tabun results in decreased activity of ACHE protein] (PMID 26070418, 26210933)
- Pyridinium Compounds inhibits the reaction [tabun results in decreased activity of ACHE protein] (PMID 23111374)
- RS194B inhibits the reaction [tabun binds to and results in decreased activity of ACHE protein] (PMID 22975155)
- RS194B inhibits the reaction [tabun results in decreased activity of ACHE protein] (PMID 22960624)
- RS194B inhibits the reaction [tabun results in decreased activity of ACHE protein mutant form] (PMID 22960624)
- RS41A inhibits the reaction [tabun results in decreased activity of ACHE protein] (PMID 22960624)
- tabun binds to and results in decreased activity of ACHE protein (PMID 22960624, 22975155, 33538594)
- tabun binds to and results in decreased activity of ACHE protein mutant form (PMID 22960624)
- tabun binds to and results in increased phosphorylation of ACHE protein (PMID 11453739)
- Trimedoxime inhibits the reaction [tabun results in decreased activity of ACHE protein] (PMID 27693733)
- trimethylene-bis(4-hydroxyiminomethylpyridinium) inhibits the reaction [tabun results in decreased activity of ACHE protein] (PMID 26210933)
- asoxime chloride inhibits the reaction [tabun results in decreased activity of BCHE protein] (PMID 27693733)
- Cholinesterase Reactivators inhibits the reaction [tabun results in decreased activity of BCHE protein] (PMID 22960624)
- K117 compound inhibits the reaction [tabun results in decreased activity of BCHE protein] (PMID 20206154)
- K127 compound inhibits the reaction [tabun results in decreased activity of BCHE protein] (PMID 20206154)
- Obidoxime Chloride inhibits the reaction [tabun results in decreased activity of BCHE protein] (PMID 27693733)
- Oximes inhibits the reaction [tabun results in decreased activity of BCHE protein] (PMID 22960624)
- RS194B inhibits the reaction [tabun results in decreased activity of BCHE protein] (PMID 22960624)
- tabun analog affects the metabolism of and affects the activity of BCHE protein (PMID 20381476)
- tabun analog promotes the reaction [tabun binds to BCHE protein] (PMID 19715348)
- tabun binds to and results in decreased activity of BCHE protein (PMID 22960624)
- Trimedoxime inhibits the reaction [tabun results in decreased activity of BCHE protein] (PMID 27693733)
- CES1 protein affects the metabolism of and results in decreased activity of tabun (PMID 12679808)
- tabun binds to [DDC protein binds to Pyridoxal Phosphate] (PMID 35151785)
- tabun binds to [GAD1 protein binds to Pyridoxal Phosphate] (PMID 35151785)
- tabun binds to [GAD2 protein binds to Pyridoxal Phosphate] (PMID 35151785)
- tabun binds to [HDC protein binds to Pyridoxal Phosphate] (PMID 35151785)
- 1-(4-hydroxyiminomethylpyridinium)-4-(4-carbamoylpyridinium)butane inhibits the reaction [tabun results in decreased secretion of IL6 protein] (PMID 23047024)
- PEPD protein results in increased hydrolysis of tabun (PMID 20176006, 22120822, 22677456)
- PON1 protein mutant form results in decreased susceptibility to tabun (PMID 23159884)
- PON1 protein mutant form results in increased hydrolysis of tabun (PMID 23159884)
